EEF1B2P6 (Homo sapiens): relations recorded in Comparative Toxicogenomics Database
This database curates links between chemicals and genes. Its gene-to-gene pairs are inferred by rule, often only because both genes are linked to the same chemical, so the cited papers may not show a direct effect.

EEF1B2P6 has its expression controlled by NAT10 [PMID 35877022].
EEF1B2P6 is affected by chloropicrin [PMID 26352163].